Reaction: NAD+ + Estradiol-17beta <-> NADH + H+ + Estrone (SABIO-RK)

Homo sapiens: 3beta(or 20alpha)-hydroxysteroid dehydrogenase (EC 1.1.1.210), AKR1D1 (P51857). Source: Conversion of human steroid 5β-reductase (AKR1D1) into 3β-hydroxysteroid dehydrogenase by single point mutation E120H: example of perfect enzyme engineering (PMID 22437839).
  - Estradiol-17beta + NAD+ => H+ + Estrone + NADH
  values for mutant E120H, pH 7.0, 37.0 °C: Km(Estradiol-17beta) 2.8e-06 M, kcat(Estradiol-17beta) 0.00587 s^-1, kcat/Km(Estradiol-17beta) 2100 M^-1 s^-1
Homo sapiens: 3alpha-hydroxysteroid 3-dehydrogenase (EC 1.1.1.357).
  - Estradiol-17beta + NAD+ => NADH + H+ + Estrone; rate law Michaelis-Menten; pH 7, 37 °C; Km(Estradiol-17beta) 6.2e-06 ± 1.2e-06 M, concentration(Estradiol-17beta) 2e-07 to 6e-05 M, kcat/Km(Estradiol-17beta) 260 M^-1 s^-1, concentration(NAD+) 0.0023 M, kcat 0.0016 ± 0.0001 s^-1
Homo sapiens: 3(or 17)beta-hydroxysteroid dehydrogenase (EC 1.1.1.51), HSD17B10 (Q99714). Source: Human brain short chain L-3-hydroxyacyl coenzyme A dehydrogenase is a single-domain multifunctional enzyme. Characterization of a novel 17beta-hydroxysteroid dehydrogenase (PMID 10329704).
  - Estradiol-17beta + NAD+ => Estrone + NADH + H+; tissue brain; rate law Michaelis-Menten; recombinant; pH 8, 25 °C; Km(Estradiol-17beta) 4.3e-05 ± 2.1e-06 M, Vmax 2.6e-07 ± 1.333e-08 mol s^-1 g^-1, concentration(NAD+) 0.001 M, concentration(Estradiol-17beta) 0 to 0.0001 M, kcat 0.011 ± 0.0002 s^-1
  - Estradiol-17beta + NAD+ => Estrone + NADH + H+; tissue brain; rate law Michaelis-Menten; recombinant; pH 8, 25 °C; concentration(NAD+) 0 to 0.001 M, kcat 0.011 ± 0.0002 s^-1, Vmax 2.6e-07 ± 1.333e-08 mol s^-1 g^-1, concentration(Estradiol-17beta) 0.0001 M, Km(NAD+) 5e-05 ± 6.4e-06 M
Homo sapiens: estradiol 17beta-dehydrogenase (EC 1.1.1.62).
  - NAD+ + Estradiol-17beta => Estrone + NADH + H+; rate law Michaelis-Menten; recombinant; pH 7.4, 37 °C; concentration(NAD+) 0.001 M, concentration(Estradiol-17beta) 1e-07 to 2e-05 M, Vmax/Km(Estradiol-17beta) 3.017 l g^-1 s^-1, Km(Estradiol-17beta) 2.1e-07 ± 4e-08 M, Vmax 6.333e-07 ± 1.833e-07 mol s^-1 g^-1, concentration(unknown compound) 0.001 to 0.01 mg/ml
  - NADH + H+ + Estrone => NAD+ + Estradiol-17beta; rate law Michaelis-Menten; recombinant; pH 7.4, 37 °C; Km(Estrone) 7.8e-07 ± 8e-08 M, Vmax 1.1e-07 ± 3.333e-09 mol s^-1 g^-1, concentration(Estrone) 1e-07 to 2e-05 M, Vmax/Km(Estrone) 0.1333 l g^-1 s^-1, concentration(unknown compound) 0.001 to 0.01 mg/ml, concentration(NADH) 0.001 M
Mesocricetus auratus: 3alpha(17beta)-hydroxysteroid dehydrogenase (NAD+) (EC 1.1.1.239). Source: Demonstration of 3 alpha(17 beta)-hydroxysteroid dehydrogenase distinct from 3 alpha-hydroxysteroid dehydrogenase in hamster liver (PMID 2317205).
  - Estradiol-17beta + NAD+ => NADH + H+ + Estrone; tissue liver; rate law Michaelis-Menten; pH 7.5, 25 °C; concentration(Estradiol-17beta) 5e-06 M, concentration(NAD+) 0.002 M, kcat 0.005 s^-1
Mus musculus: estradiol 17beta-dehydrogenase (EC 1.1.1.62), Hsd17b8 (P50171). Source: Characterization of Ke 6, a new 17beta-hydroxysteroid dehydrogenase, and its expression in gonadal tissues (PMID 9712896).
  - NAD+ + Estradiol-17beta => Estrone + NADH + H+; rate law Michaelis-Menten; recombinant; pH 7.4, 37 °C; concentration(Estradiol-17beta) 1e-08 to 5e-06 M, Km(Estradiol-17beta) 1.1e-07 ± 2e-08 M, concentration(NAD+) 0.001 M, Vmax 6.75e-09 ± 7.667e-10 mol s^-1 g^-1
  - Estrone + NADH + H+ => NAD+ + Estradiol-17beta; rate law Michaelis-Menten; recombinant; pH 7.4, 37 °C; Km(Estrone) 3.68e-07 ± 6.3e-08 M, Vmax 3.1e-09 ± 3.5e-10 mol s^-1 g^-1, concentration(Estrone) 1e-08 to 5e-06 M, concentration(NADH) 0.001 M
Rattus norvegicus: 3(or 17)beta-hydroxysteroid dehydrogenase (EC 1.1.1.51), Akr1c12 (Q2MHD9). Source: Molecular cloning of a novel type of rat cytoplasmic 17beta-hydroxysteroid dehydrogenase distinct from the type 5 isozyme (PMID 16788056).
  - NAD+ + Estradiol-17beta => NADH + H+ + Estrone; tissue liver; rate law Michaelis-Menten; recombinant; pH 7.4, 25 °C; Km(Estradiol-17beta) 3.3e-05 M, concentration(NAD+) 0.001 M, kcat 0.15 s^-1, kcat/Km(Estradiol-17beta) 4500 M^-1 s^-1
  - Estrone + H+ + NADH => NAD+ + Estradiol-17beta; tissue liver; rate law Michaelis-Menten; recombinant; pH 7.4, 25 °C; kcat 0.005 s^-1, concentration(Estrone) 2e-05 M, concentration(NADH) 0.0001 M